Proposed metabolic model for syntrophic growth of D
Variation among Desulfovibrio Species in Electron Transfer Systems Used for Syntrophic Growth. Birte Meyer, et al. J Bacteriol. 2013 Mar;195(5):990-1004. PMC3571329, F7

(A) Proposed metabolic model for syntrophic growth of D. alaskensis strain G20; (B) revised metabolic model for syntrophic growth of D. vulgaris strain Hildenborough including all three pathways, Qmo-Qrc (I), Hmc-Coo (II), and Aor-Adh-Hdr-Flox (III), involved in electron transfer. Colors indicate transcriptional changes in individual genes during coculture growth relative to a sulfate-limited monoculture (the main electron transfer pathway in respective Desulfovibrio species is highlighted with red arrows); †, mutants of D. alaskensis strain G20 or D. vulgaris strain Hildenborough with no growth in coculture on lactate. Abbreviations: LctP, lactate permease; Ldh, lactate dehydrogenase; R(-SH)2 and R-SS, reduced and oxidized forms of unknown thiol-disulfide redox pair (probably DsrC) interacting as an electron carrier with Ldh; Por, pyruvate:ferredoxin oxidoreductase; Fd-II red and Fd-II ox, reduced and oxidized forms of ferredoxin II, respectively; Fd red and Fd ox, reduced and oxidized forms of ferredoxin, respectively; Qmo, quinone-interacting membrane-bound oxidoreductase; MQ, menaquinone; Qrc, quinone reduction complex; Pta, phosphate acetyltransferase; Ack, acetate kinase; Aor, aldehyde:ferredoxin oxidoreductase; Adh, alcohol dehydrogenase; Hdr-Flox, putative electron-bifurcating complex coupling NADH oxidation with reduction of thiol-disulfide redox pair (probably DsrC) and ferredoxin and vice versa (electron confurcation); Hmc, high-molecular-weight cytochrome c complex; Hyn, [NiFe] hydrogenase; Fdh, formate dydrogenase; Hyd, [Fe] hydrogenase; Tp-I-c3, type I cytochrome c3; Ssc, split-Soret cytochrome c; CoA, coenzyme A.

Text mining of the figure suggests these Homo sapiens genes: LDHA, POR, 140821
